3-Isopropylmalate (cpd02693) in ModelSEED biochemistry

formula C7H10O5, charge -2, mass 174.0; SMILES CC(C)[C@H](C(=O)[O-])[C@@H](O)C(=O)[O-]; InChIKey RNQHMTFBUSSBJQ-CRCLSJGQSA-L

Synonyms: (2R,3S)-3-isopropylmalate; (2R,3S)-2-hydroxy-3-(propan-2-yl)butanedioate; (2R,3S)-2-hydroxy-3-isopropylsuccinate; (2R,3S)-3-Isopropylmalate; 2-D-threo-Hydroxy-3-carboxy-isocaproate; 2-D-threo-hydroxy-3-carboxy-isocaproate; 3-Carboxy-2-hydroxy-4-methylpentanoate; 3-carboxy-2-hydroxy-4-methylpentanoate

KEGG C04411; MetaCyc 2-D-THREO-HYDROXY-3-CARBOXY-ISOCAPROATE; ChEBI 35121; BiGG 3c2hmp

Formed in:
- 2-Isopropylmalate <=> 3-Isopropylmalate (rxn12193, EC 4.2.1.33)
- 3-Isopropylmalate [outside] <=> 3-Isopropylmalate [inside] (rxn13112)
Consumed in:
- 3-Isopropylmalate <=> H2O + 2-Isopropylmaleate (rxn02811, EC 4.2.1.33)
- NAD + 3-Isopropylmalate <=> NADH + H+ + 2-isopropyl-3-oxosuccinate (rxn03062, EC 1.1.1.85)
- NAD + 3-Isopropylmalate <=> NADH + CO2 + 4MOP (rxn11245, EC 1.1.1.85)
- S-Adenosyl-L-methionine + 3-Isopropylmalate <=> S-Adenosyl-homocysteine + 3-isopropylmalate-methyl-ester (rxn13200)
- S-Adenosyl-L-methionine + 3-Isopropylmalate <=> S-Adenosyl-homocysteine + (2S,3R)-3-hydroxy-2-isopropyl-4-methoxy-4-oxobutanoate (rxn60109)